Reactions of EC class 1.12.7 outside named pathways (BKMS-react)

- ferredoxin hydrogenase (EC 1.12.7.2): 2 H+ + reduced polyferredoxin = H2 + oxidized polyferredoxin
   note: natural substrates, generic, protein
   ids: BRENDA BS386048
- ferredoxin hydrogenase (EC 1.12.7.2): H2 + oxidized ferredoxin Pet F = reduced ferredoxin Pet F + H+
   note: natural substrates, generic
   ids: BRENDA BS440265